Pyridoxal 5'-phosphate biosynthesis in Renibacterium salmoninarum (strain ATCC 33209 / DSM 20767 / JCM 11484 / NBRC 15589 / NCIMB 2235)

Class: Cofactor biosynthesis

Member: Pyridoxal 5'-phosphate synthase subunit PdxT, gene pdxT (RSal33209_2003), UniProt A9WSE8, EC 4.3.3.6, 3.5.1.2
  aldehydo-D-ribose 5-phosphate + D-glyceraldehyde 3-phosphate + L-glutamine = pyridoxal 5'-phosphate + L-glutamate + phosphate + 3 H2O + H(+) [RHEA:31507]
  L-glutamine + H2O = L-glutamate + NH4(+) [RHEA:15889]
  Evidence for the pathway: by sequence model
